MNXR155207: Ethanolamine phosphotransferase(C18:1,C18:1)

Reaction: Diacylglycerol(plasmodium,C18:1,C18:1) + CDP-ethanolamine = Phosphatidyl ethanolamine(plasmodium,C18:1,C18:1) + CMP
Not balanced or not checked.
Compounds:
- Diacylglycerol(plasmodium,C18:1,C18:1) (MNXM1092775; biggM:dag_pf_18_1_18_1)
- CDP-ethanolamine (MNXM1103456; chebi:57876), C11H19N4O11P2, charge -1, SMILES NC1=NC(=O)N([C@@H]2O[C@H](COP(=O)([O-])OP(=O)([O-])OCC[NH3+])[C@@H](O)[C@H]2O)C=C1
- Phosphatidyl ethanolamine(plasmodium,C18:1,C18:1) (MNXM1093925; biggM:pe_pf_18_1_18_1)
- CMP (MNXM1103302; chebi:60377), C9H12N3O8P, charge -2, SMILES NC1=NC(=O)N([C@@H]2O[C@H](COP(=O)([O-])[O-])[C@@H](O)[C@H]2O)C=C1

The same reaction in each source database:
- BiGG CEPTE_18_1_18_3 (Ethanolamine phosphotransferase(C18:1,C18:1)): CMP C9H12N3O8P + H+ + Phosphatidyl ethanolamine(plasmodium,C18:1,C18:1) = CDPethanolamine C11H19N4O11P2 + Diacylglycerol(plasmodium,C18:1,C18:1)
